E3 ubiquitin ligase: Keap1 (kelch-like ECH-associated protein 1)
Species: Mus musculus
Database: UbiBrowser, known E3 ligase substrates
Description: E3 family: BTB_3

Substrates (2):
- Nfe2l2 (nuclear factor, erythroid derived 2, like 2): PMID 22199232
- Pgam5 (phosphoglycerate mutase family member 5): PMID 22199232
